Organism: Bacillus cereus (strain Q1)

Member: Bifunctional protein GlmU, gene glmU (BCQ_0056), UniProt B9IZD2, EC 2.7.7.23, 2.3.1.157
  alpha-D-glucosamine 1-phosphate + acetyl-CoA = N-acetyl-alpha-D-glucosamine 1-phosphate + CoA + H(+) [RHEA:13725]
  N-acetyl-alpha-D-glucosamine 1-phosphate + UTP + H(+) = UDP-N-acetyl-alpha-D-glucosamine + diphosphate [RHEA:13509]
  Cofactors: Mg(2+)
  Location: Cytoplasm
  Evidence for the pathway: by sequence model

Pathway: LPS lipid A biosynthesis (bacterial outer membrane biogenesis) in Bacillus cereus (strain Q1).
